Compound: Isoetharine
KEGG compound C07053

Properties
Formula: C13H21NO3
Exact mass: 239.1521
Mol weight: 239.31

Comment
Same as: D04625

Cross-references
CAS: 530-08-5
PubChem: 9265
NIKKAJI: J6.696F
